Nid2 (MGI:MGI:1298229)
GO-CAM causal activity model. Organism: Mus musculus.

Annotated activities:
- Nid2 acts causally upstream of or within cell-matrix adhesion [PMID 12243745]
- Nid2 has protein binding; input Lamc1 [PMID 12243745]
- Nid2 has protein binding [PMID 12243745]
- Nid2 has protein binding; input Hspg2 [PMID 12243745]
- Nid2 has protein binding; input Fbln2 [PMID 12243745]
Other statements:
- Nid2 (located in basement membrane (part of Reichert's membrane)) [PMID 15895400]
- Nid2 (located in basement membrane (part of capillary)) [PMID 15895400]
- Nid2 (located in basement membrane (part of decidua)) [PMID 15895400]
- Nid2 (located in basement membrane (part of embryo ectoderm)) [PMID 15895400]
- Nid2 (located in basement membrane (part of embryo endoderm)) [PMID 15895400]
- Nid2 (located in basement membrane (part of embryo)) [PMID 18757743]
- Nid2 (located in basement membrane (part of extraembryonic ectoderm)) [PMID 15895400]
- Nid2 (located in basement membrane (part of extraembryonic endoderm)) [PMID 15895400]
- Nid2 (located in basement membrane) [PMID 12243745]
- Nid2 (located in extracellular matrix (part of liver caudate lobe parenchyma)) [PMID 16618944]
- Nid2 (located in extracellular matrix (part of liver left lobe parenchyma)) [PMID 16618944]
- Nid2 (located in extracellular matrix (part of liver parenchyma)) [PMID 16618944]
- Nid2 (located in extracellular matrix (part of liver quadrate lobe parenchyma)) [PMID 16618944]